COX3 (SGD:S000007283)
Organism: Saccharomyces cerevisiae S288C
Type: Gene Ontology causal activity model

Annotated activities:
- COX3 acts in aerobic respiration [PMID 11171120]
- COX3 acts in mitochondrial electron transport, cytochrome c to oxygen [PMID 1331058]
- COX3 has ubiquinone binding [PMID 38906315]
Other statements:
- COX3 (contributes to cytochrome-c oxidase activity) [PMID 7851399]
- COX3 (located in mitochondrion) [PMID 24478450]
- COX3 (part of respiratory chain complex IV) [PMID 1331058]